CUP1-1 (SGD:S000001095)
GO-CAM causal activity model. Organism: Saccharomyces cerevisiae S288C.

Annotated activities:
- CUP1-1 has antioxidant activity [direct assay: PMID 8367458]
- CUP1-1 has cadmium ion binding [direct assay: PMID 3902832]
- CUP1-1 has copper ion binding [direct assay: PMID 3902832]
- CUP1-1 acts in removal of superoxide radicals [genetic interaction: PMID 8367458]
- CUP1-1 acts in detoxification of cadmium ion [mutant phenotype: PMID 3536930]
- CUP1-1 acts occurs in mitochondrial intermembrane space [direct assay: PMID 36503220]
- CUP1-1 acts in response to copper ion [mutant phenotype: PMID 6370791]
- CUP1-1 acts in detoxification of copper ion [mutant phenotype: PMID 3536930]
- CUP1-1 has superoxide dismutase activity [mutant phenotype: PMID 8367458]
Other statements:
- CUP1-1 (located in cytosol) [high throughput direct assay: PMID 26928762]